Organism: Pseudomonas putida (strain ATCC 47054 / DSM 6125 / CFBP 8728 / NCIMB 11950 / KT2440)

Member: L-carnitine dehydrogenase, gene lcdH (PP_0302), UniProt Q88R32, EC 1.1.1.108
  carnitine + NAD(+) = 3-dehydrocarnitine + NADH + H(+) [RHEA:19265]
  Location: Cytoplasm
  Function: Catalyzes the NAD(+)-dependent oxidation of L-carnitine to 3-dehydrocarnitine.
  Evidence for the pathway: by sequence model

Pathway: carnitine metabolism (amine and polyamine metabolism) in Pseudomonas putida (strain ATCC 47054 / DSM 6125 / CFBP 8728 / NCIMB 11950 / KT2440).
